Caption: Electrical stimulation enhances bone regeneration through multiple coordinated mechanisms. ES increases bone surface electronegativity at injury sites, attracting Ca2+ ions and enhancing nutrient/growth factor flow. This promotes osteoblast proliferation, differentiation, ECM synthesis, and mineralization via CaM/CaN/NFAT, PKC, and β-catenin/E-cadherin signaling. Endothelial cells increase angiogenesis through VEGF and FGF release. Macrophages shift from pro-inflammatory (M1) to pro-healing (M2) phenotypes, secreting osteogenic cytokines while modulating inflammation via PI3K–AKT and RhoA/ROCK pathways. Facilitates the migration of both osteoblasts and macrophages, facilitating bone healing. ES activates voltage gated calcium channels promoting the differentiation of osteoclasts into active mature osteoclasts facilitating bone remodeling. Together, these effects accelerate healing, vascularization, and functional bone remodeling. Created with BioRender.com
Paper: Alveolar Bone Regeneration: Smart Biomaterials and Physical Stimulation. Allen Zennifer, et al. J Biomed Mater Res B Appl Biomater. 2026 Apr;114(4). PMC13151742, F5
Pathway figure: Electrical stimulation enhances bone regeneration through multiple coordinated mechanisms
